Activation of IRF3, IRF7 mediated by TBK1, IKKε (IKBKE)

Organism: Homo sapiens
Source: Reactome R-HSA-936964; GO: TRIF-dependent toll-like receptor signaling pathway (GO:0035666)

Cell stimulation with viral double-stranded (ds) RNA and bacterial lipopolysaccharide (LPS) activate Toll-like receptors 3 (TLR3) and TLR4, respectively, triggering the activation the activation of two IKK-related serine/threonine kinases, TANK-binding kinase 1 (TBK1) and IκB kinase ε (IKKε, IKBKE) which directly phosphorylate interferon regulatory factor 3 (IRF3) and IRF7 promoting their dimerization and translocation into the nucleus. Although both kinases show structural and functional similarities, it seems that TBK1 and IKBKE differ in their regulation of downstream signaling events of TLR3/TLR4.
IRF3 activation and interferon β (IFNβ) production by poly(I:C), a synthetic analog of dsRNA, are decreased in TBK1-deficient mouse fibroblasts, whereas normal activation was observed in the IKBKE-deficient fibroblasts. However, in double-deficient mouse fibroblasts, the activation of IRF3 is completely abolished, suggesting a partially redundant functions of TBK1 and IKKε (IKBKE) (Hemmi H et al., 2004).
The poly(I:C)-induced phosphorylation of TBK1 and IRF3 was abolished in TRIF (TICAM1)-knockout human keratinocyte HACAT cells (Bakshi S et al., 2017). TICAM1 is utilized as an adaptor protein by TLR3 and TLR4 (Yamamoto M et al., 2003).
TLR3 recruits and activates PI3 kinase (PI3K), which activates the downstream kinase, Akt, leading to full phosphorylation and activation of IRF3 (Sarkar SN et al., 2004). When PI3K is not recruited to TLR3 or its activity is blocked, IRF3 is only partially phosphorylated and fails to bind the promoter of the target gene (Sarkar SN et al., 2004).
PMID: 15502848, 17332413, 15210742, 14679297, 12855817, 28159912

Part of: TRIF (TICAM1)-mediated TLR4 signaling
Child pathways:
- Regulation of TBK1, IKKε (IKBKE)-mediated activation of IRF3, IRF7

Steps in order:

Step 1. TRAF3 binds TRIF:activated TLR4 complex
Equation: TRIF:TRAM:TLR4:LY96:LPS:CD14 [endosome membrane] + 2 TRAF3 [cytosol] -> TRAF3:TRIF:activated TLR4 [endosome membrane]
Inhibited by: SARM:TICAM1:activated TLR4 [endosome membrane]
Tumor necrosis factor (TNF) receptor associated factor 3 (TRAF3) is a ubiquitin ligase recruited to both MYD88- and TRIF-assembled signalling complexes (Hacker H et al., 2006). However, TRAF3 controls the production of interferon and proinflammatory cytokines in different ways (Tseng PH et al., 2010). Positive or negative type of regulation is dictated by TRAF3 subcellular distribution and its mode of ubiquitination. Thus, TRIF-mediated signaling initiated on endosomes triggers TRAF3 self-ubiquitination through noncanonical (K63-linked) polyubiquitination, which is essential for activation of IRF3/7 and the interferon response. In contrast, during MyD88-dependent signaling initiated from plasma membrane TRAF3 functions as a negative regulator of inflammatory cytokines and mitogen-activated protein kinases (MAPKs), unless it undergoes degradative (K48-linked) polyubiquitination mediated by TRAF6 and a pair of the ubiquitin ligases cIAP1 and cIAP2. The degradation of TRAF3 is essential for MAPK activation via TAK1 and MEKK1 (Tseng PH et al., 2010).
Where:
  TRIF:TRAM:TLR4:LY96:LPS:CD14 = complex of 2 TICAM1, TRAM:TLR4:LY96:LPS:CD14
  TRAM:TLR4:LY96:LPS:CD14 = complex of 2 MyrG-p-S16-TICAM2, TLR4:LY96:LPS:CD14
  MyrG-p-S16-TICAM2: with N-myristoylglycine at 2, O-phospho-L-serine at 16
  TLR4:LY96:LPS:CD14 = complex of 2 TLR4:LY96, 2 GPI-N345-CD14, 2 LPS
  TLR4:LY96 = complex of LY96, TLR4
  GPI-N345-CD14: with N-asparaginyl-glycosylphosphatidylinositolethanolamine at 345
  LPS = lipopolysaccharide
  TRAF3:TRIF:activated TLR4 = complex of TRIF:TRAM:TLR4:LY96:LPS:CD14, 2 TRAF3
  SARM:TICAM1:activated TLR4 = complex of TRIF:TRAM:TLR4:LY96:LPS:CD14, SARM-1 (SARM1)
PMID: 16306937, 16306936, 19898473
Follows, from another pathway: TRAM:TLR4:LY96:LPS:CD14 recruits TRIF (TICAM1) (in MyD88-independent TLR4 cascade)
Leads to: step 2

Step 2. Auto-ubiquitination of TRAF3
Equation: TRAF3:TRIF:activated TLR4 [endosome membrane] + ubiquitin [cytosol] -> K63polyUb-TRAF3:TRIF:activated TLR4 [endosome membrane]
Catalyst: TRAF3:TRIF:activated TLR4 [endosome membrane], ubiquitin-protein transferase activity (active unit: TRAF3) (EC 6.3.2.19)
TRIF signaling activates TRAF3 self-mediated polyubiquitination trough Lys-63 of ubiquitin. The ubiquitinated TRAF3 in turn activates the interferon response (Tseng PH et al. 2010).
Where:
  ubiquitin = any of RPS27A(1-76), UBA52(1-76), UBB(1-76), UBB(77-152), UBB(153-228), UBC(1-76), UBC(77-152), UBC(153-228), UBC(229-304), UBC(305-380), UBC(381-456), UBC(457-532), UBC(533-608), UBC(609-684)
  K63polyUb-TRAF3:TRIF:activated TLR4 = complex of TRIF:TRAM:TLR4:LY96:LPS:CD14, 2 K63polyUb-TRAF3
  K63polyUb-TRAF3: with ubiquitinylated lysine
PMID: 19898473
Leads to: step 3

Step 3. TANK binds K63-poly-Ub-TRAF3:TICAM1:activated TLR4
Equation: 2 TANK [cytosol] + K63polyUb-TRAF3:TRIF:activated TLR4 [endosome membrane] -> TANK:K63-poly-Ub-TRAF3:TRIF:activated TLR4 [endosome membrane]
TRAF family member-associated NF-kB activator (TANK or ITRAF) is a TRAF-binding protein that has been implicated in RLR, TNFR and IL-1R/TLR signaling pathways in mammals (Rothe M et a.l 1996; Pomerantz JL and Baltimore D 1999; Li C et al. 2002; Guo B and Cheng G 2007; Konno H 2009). TANK was shown to interact with TBK1, IKK epsilon, IPS-1, TRIF (TICAM1), IRF3 and is thought to be a part of the TRAF3-containing complex (Pomerantz JL and Baltimore D 1999; Guo B and Cheng G 2007; Gatot JC et al. 2007). Upon microbe stimulation TANK is believed to induce IRF-dependent type I IFN production in mammalian cells by linking kinase TBK1 or IKK epsilon with upstream mediators TRAF3/6 (Guo B and Cheng G 2007; Gatot JC et al. 2007). In addition, TANK is thought to act synergistically with IKK epsilon or TBK1 to link them to IKK complex via interaction with NEMO (IKK gamma), where TBK1/IKK epsilon may modulate NFkB activation (Chariot A et al. 2002). TANK influence on NFkB activation was found to occur via either positive or negative regulation (Guo B and Cheng G 2007, Konno H et al. 2009; Pomerantz JL and Baltimore D 1999; Kawagoe T et al. 2009).
Two other adaptor proteins NAK-associated protein 1 (NAP1) and SINTBAD (not shown here) have been implicated in TBK1/IKKepsilon-mediated activation of IRF3 (Sasai M et al. 2005; Ryzhakov G and Randow F 2007). Structural and functional studies showed that TANK, NAP1 and SINTBAD share a common region which mediates association with the coiled-coil 2 in TBK1 (Ryzhakov G and Randow F 2007; Goncalves A et al. 2011; Larabi A et al. 2013; Tu D et al. 2013). TANK, NAP1 and SINTBAD were found to compete for TBK1 binding (Ryzhakov G and Randow F 2007; Goncalves A et al. 2011), TBK1 is thought to form alternative complexes with each adaptor TANK, NAP1 or SINTBAD, rather than a single large multiprotein complex containing all three adaptors (Goncalves A et al. 2011; Larabi A et al. 2013).
Where:
  TANK:K63-poly-Ub-TRAF3:TRIF:activated TLR4 = complex of 2 TANK, K63polyUb-TRAF3:TRIF:activated TLR4
PMID: 12005438, 17047224, 17823124, 23453972, 10581243, 23453971, 17568778, 21931631, 15611223, 19668221, 17327220, 8710854, 19479062, 12133833

Step 4. TANK is ubiquitinated within TANK:K63polyUb-TRAF3:TRIF:activated TLR4
Equation: TANK:K63-poly-Ub-TRAF3:TRIF:activated TLR4 [endosome membrane] + ubiquitin [cytosol] -> K63pUb-TANK:K63pUb-TRAF3:TRIF:activated TLR4 [endosome membrane]
Upon stimulation by pathogen-associated inflammatory signals TANK associates with TRAF3 which results in K63-linked ubiquitination of TANK (Gatot JC et al. 2007). How the ubiquitination of TANK contributes to the activation of TBK1 and/or IKKepsilon remains unclear.
Where:
  K63pUb-TANK:K63pUb-TRAF3:TRIF:activated TLR4 = complex of 2 K63polyUb-TANK, K63polyUb-TRAF3:TRIF:activated TLR4
  K63polyUb-TANK: with ubiquitinylated lysine
PMID: 17047224, 17823124
Leads to: step 7, step 5

Step 5. Recruitment of IKKε (IKBKE) to K63polyUb-TANK:K63polyUb-TRAF3:TRIF:activated TLR4
Equation: K63pUb-TANK:K63pUb-TRAF3:TRIF:activated TLR4 [endosome membrane] + 2 IKBKE [cytosol] -> activated TLR4:TRIF:K63polyUb-TRAF3:K63polyUb-TANK:IKBKE [endosome membrane]
Pathogen-induced inflammatory signaling pathways lead to the activation of inhibitor of kappaB kinase epsilon (IKKε, IKBKE) and its close homolog TANK-binding kinase 1 (TBK1). Both TBK1 and IKKε (IKBKE) are serine/threonine kinases, which induce type I interferon production and modulate nuclear factor kappa-B (NF-kappa-B) signaling (Fitzgerald KA et al., 2003; Hemmi H et al., 2004; Taft J et al., 2021; Wegner J et al., 2023).
This Reactome event shows recruitment of IKKε (IKBKE) to the activated TLR4 complex, followed by homodimerization of IKKε (Zhou AY et al., 2013; Nakatsu Y et al., 2014).
Both TBK1 and IKKε (IKBKE) are regulated through similar activation mechanisms involving phosphorylation and ubiquitination (Ikeda F et al., 2007; Tu D et al., 2013; Zhou AY et al., 2013). Structural studies of TBK1 reveal a dimeric assembly that is mediated by several interfaces involving an N-terminal kinase domain (KD), a ubiquitin-like domain (ULD), and an alpha-helical scaffold dimerization domain (SDD) of TBK1 (Larabi A et al., 2013; Tu D et al., 2013). Although there is no structural data on dimerization of IKKε (IKBKE), the dimer contacts are conserved in IKBKE and TBK1 (Tu D et al., 2013). The C-terminal region of IKKε contributes to the dimer formation (Nakatsu Y et al., 2014).
Activated IKKε (IKBKE) and TBK1 phosphorylate interferon (IFN) regulatory factor 3 (IRF3) and IRF7 leading to type I interferon (IFN) production (Fitzgerald KA et al., 2003; Hemmi H et al., 2004; Hacker H & Karin M 2006; Taft J et al., 2021; Wegner J et al., 2023). IKKε and TBK1 exhibit functional redundancy with the ability to compensate for each other's functions (Fitzgerald KA et al., 2003; Taft J et al., 2021; Wegner J et al., 2023). For instance, TBK1 has been shown to downregulate the protein expression of IKKε (IKBKE) in human myeloid cells and increased IKKε expression compensated for the loss of TBK1 ensuring efficient type I IFN responses in conditions of TBK1 deficiency (Wegner J et al., 2023). These findings are supported by functional studies using genetic mouse model (Eren RO et al., 2024).
Where:
  activated TLR4:TRIF:K63polyUb-TRAF3:K63polyUb-TANK:IKBKE = complex of IKBKE:IKBKE, K63pUb-TANK:K63pUb-TRAF3:TRIF:activated TLR4
  IKBKE:IKBKE = complex of 2 IKBKE
PMID: 34363755, 23453969, 24722368, 17047224, 17823124, 23453972, 23453971, 38167258, 17599067, 36936901, 17327220, 15210742, 12692549
Leads to: step 6
Leads on, in another pathway, to: IKKε (IKBKE) is ubiquitinated within the activated TLR4 (in Regulation of TBK1, IKKε (IKBKE)-mediated activation of IRF3, IRF7)

Step 6. IKKε (IKBKE) is phosphorylated within the activated TLR4 complex
Equation: 2 ATP [cytosol] + activated TLR4:TRIF:K63polyUb-TRAF3:K63polyUb-TANK:IKBKE [endosome membrane] -> 2 ADP [cytosol] + activated TLR4:TRIF:K63polyUb-TRAF3:K63polyUb-TANK:p-S172-IKBKE [endosome membrane]
Inhibitor of kappaB kinase epsilon (IKKε, IKBKE) and its close homolog TANK-binding kinase I (TBK1) are activated downstream of pattern-recognition receptor activation upon infection (Fitzgerald KA et al., 2003; Hemmi H et al., 2004; Hacker H & Karin M 2006; Taft J et al., 2021; Wegner J et al., 2023). Activity of IKKε (IKBKE), like that of TBK1, is regulated by the phosphorylation of a serine residue 172 (S172) within the activation loop of the N-terminal kinase domain (KD) (Clark et al., 2009). The activation of IKKε, like TBK1, may occur through autophosphorylation or via activity of a distinct protein kinase (Clark et al., 2009).
Structural studies of TBK1 reveal a dimeric assembly which is mediated by several interfaces involving the N-terminal KD, a ubiquitin-like domain (ULD), and an alpha-helical scaffold dimerization domain (SDD) of TBK1, thus supporting a model of trans-autophosphorylation (Larabi A et al., 2013; Tu D et al., 2013). IKKε forms homodimers upon co-expression of tagged monomers in human embryonic kidney 293 (HEK293) cells (Nakatsu Y et al., 2014). The ULDs of TBK1 and IKKε are involved in the control of kinase activation, substrate presentation, and downstream signaling (Ikeda F et al., 2007; Tu D et al., 2013). Upon activation, IKKε (IKBKE) is modified by K63-linked polyubiquitination on lysines 30 and 401 (Zhou AY et al. 2013). The ubiquitination sites and dimer contacts are conserved in IKKε and TBK1 (Tu D et al., 2013; Zhou AY et al., 2013). These findings suggest that both IKKε and TBK1 are regulated through similar activation mechanisms involving dimerization, phosphorylation, and ubiquitination. Activated IKKε (IKBKE) and TBK1 phosphorylate interferon (IFN) regulatory factor 3 (IRF3) and IRF7 leading to IFN production (Fitzgerald KA et al., 2003; Hemmi H et al., 2004; Hacker H & Karin M 2006; Taft J et al., 2021; Wegner J et al., 2023).
In this Reactome reaction, IKKε (IKBKE) is trans-autophosphorylated at S172 within the activated TLR4 complex.
Where:
  activated TLR4:TRIF:K63polyUb-TRAF3:K63polyUb-TANK:p-S172-IKBKE = complex of p-S172-IKBKE homodimer, K63pUb-TANK:K63pUb-TRAF3:TRIF:activated TLR4
  p-S172-IKBKE homodimer = complex of 2 p-S172-IKBKE
  p-S172-IKBKE: with O-phospho-L-serine at 172
PMID: 34363755, 23453969, 24722368, 17047224, 17599067, 15210742, 12692549, 23453972, 23453971, 19307177
Leads to: step 9

Step 7. Recruitment of TBK1 to K63polyUb-TANK:K63polyUb-TRAF3:TRIF:activated TLR4
Equation: 2 TBK1 [cytosol] + K63pUb-TANK:K63pUb-TRAF3:TRIF:activated TLR4 [endosome membrane] -> activated TLR4:TRIF:K63polyUb-TRAF3:K63polyUb-TANK:TBK1 [endosome membrane]
Upon stimulation by pathogen-associated inflammatory signals, TANK-binding kinase 1 (TBK1) and its close homolog, inhibitor of kappaB kinase epsilon (IKKε, IKBKE), induce type I interferon (IFN) expression and modulate nuclear factor-kappa-B (NF-kappa-B) signaling (Fitzgerald KA et al., 2003; Hemmi H et al., 2004; Taft J et al., 2021; Wegner J et al., 2023).
This Reactome event shows recruitment of TBK1 to the activated Toll-like receptor 4 (TLR4) complex.
TBK1 and IKKε (IKBKE) are found to interact with scaffold proteins TANK (TRAF family member associated NF-kappa-B activator), NAP1 (NAK-associated protein 1), and SINTBAD (similar to NAP1 TBK1 adaptor), which connect TBK1 and IKKε to pathogen-activated signaling complexes such as TLR4 (Pomerantz JL and Baltimore D 1999; Guo B and Cheng G 2007; Gatot JC et al., 2007; Ryzhakov G and Randow F 2007; Goncalves A et al., 2011). In addition, studies demonstrate an essential role for the E3 ubiquitin ligase TRAF3 in the activation of TBK1 (Oganesyan G et al., 2006; Hacker H et al 2006). Further, structural studies of TBK1 revealed a dimeric assembly that is mediated by several interfaces involving an N-terminal kinase domain (KD), a ubiquitin-like domain (ULD), and an alpha-helical scaffold dimerization domain (SDD) of TBK1 (Larabi A et al., 2013; Tu D et al., 2013). The ULDs of TBK1 and IKKε are involved in the control of kinase activation, substrate presentation, and downstream signaling (Ikeda F et al., 2007; Tu D et al., 2013). TBK1 dimer is a subject to K63-linked polyubiquitination on lysines 30 and 401 (Tu D et al., 2013). Activation of TBK1 rearranges the N-terminal KD into an active conformation while maintaining the overall dimer conformation (Larabi A et al., 2013). The ubiquitination sites and dimer contacts are conserved in the close homolog IKKε (IKBKE) (Tu D et al., 2013). The activation of TBK1 and IKKε may occur through autophosphorylation or via activity of a distinct protein kinase (Clark et al., 2009). TBK1 binding to optineurin (OPTN), an autophagy receptor, regulates TBK1-mediated IRF3 activation and type I interferon responses (reviewed by Markovinovic A et al., 2017; Outlioua A et al., 2018; Slowicka K & van Loo G 2018).
Where:
  activated TLR4:TRIF:K63polyUb-TRAF3:K63polyUb-TANK:TBK1 = complex of TBK1:TBK1, K63pUb-TANK:K63pUb-TRAF3:TRIF:activated TLR4
  TBK1:TBK1 = complex of 2 TBK1
PMID: 34363755, 23453969, 17047224, 17823124, 23453972, 10581243, 28456633, 23453971, 17568778, 21931631, 17599067, 36936901, 17327220, 15210742, 12692549, 29755463, 29692786, 19307177, 16306936
Leads to: step 8
Leads on, in another pathway, to: OPTN binds TBK1 within the activated TLR4 complex (in Regulation of TBK1, IKKε (IKBKE)-mediated activation of IRF3, IRF7); TBK1 is ubiquitinated within TBK1:K63polyUb-TANK:K63polyUb-TRAF3:TRIF:activated TLR4 (in Regulation of TBK1, IKKε (IKBKE)-mediated activation of IRF3, IRF7)

Step 8. TBK1 is phosphorylated within the activated TLR4 complex
Equation: activated TLR4:TRIF:K63polyUb-TRAF3:K63polyUb-TANK:TBK1 [endosome membrane] + 2 ATP [cytosol] -> 2 ADP [cytosol] + activated TLR4:TRIF:K63polyUb-TRAF3:K63polyUb-TANK:p-S-TBK1 [endosome membrane]
Activators (+): OPTN:TBK1:K63polyUb-TANK:K63pUb-TRAF3:TICAM1:TRAM:TLR4:LY96:LPS:CD14 [plasma membrane] (active unit: OPTN)
TANK-binding kinase I (TBK1) and its close homolog inhibitor of kappaB kinase epsilon (IKKε or IKBKE) are serine/threonine protein kinases, that are activated by pattern-recognition receptors upon infection. Activity of both TBK1 and IKKε (IKBKE) is regulated by the phosphorylation of a serine residue 172 (S172) within the activation loop of the N-terminal kinase domain (KD) (Clark et al., 2009). The activation of TBK1 and IKKε may occur through autophosphorylation or via activity of a distinct protein kinase (Clark et al., 2009). Structural studies of TBK1 reveal a dimeric assembly which is mediated by several interfaces involving an N-terminal KD, a ubiquitin-like domain (ULD), and an alpha-helical scaffold dimerization domain (SDD) of TBK1 thus supporting a model of trans-autophosphorylation (Larabi A et al., 2013; Tu D et al., 2013). The ULD of TBK1 (and IKBKE) is involved in the control of kinase activation, substrate presentation and downstream signaling (Ikeda F et al., 2007; Tu D et al., 2013). Upon activation, TBK1 is modified by K63-linked polyubiquitination on lysines 30 (K30) and K401 (Tu D et al., 2013). Ubiquitination of TBK1 leads to conformational changes that facilitate activation of the KD while maintaining the overall dimer conformation (Larabi A et al., 2013). The ubiquitination and phosphorylation sites, as well as dimer contacts, are conserved in the close homolog IKKε (IKBKE) suggesting that both kinases are regulated through similar activation mechanisms (Tu D et al., 2013; Zhou AY et al., 2013). Activated TBK1 then phosphorylates IRF3 and IRF7.
TBK1, K63‑polyubiquitinated on K30 and K401, interacts with ubiquitin-binding adaptor protein optineurin (OPTN), which regulates the activity of TBK1 (Pourcelot M et al., 2016).
This Reactome event shows TBK1 phosphorylation within the activated TLR4 complex.
Where:
  activated TLR4:TRIF:K63polyUb-TRAF3:K63polyUb-TANK:p-S-TBK1 = complex of p-S172-TBK1 homodimer, K63pUb-TANK:K63pUb-TRAF3:TRIF:activated TLR4
  p-S172-TBK1 homodimer = complex of 2 p-S172-TBK1
  p-S172-TBK1: with O-phospho-L-serine at 172
  OPTN:TBK1:K63polyUb-TANK:K63pUb-TRAF3:TICAM1:TRAM:TLR4:LY96:LPS:CD14 = complex of activated TLR4:TRIF:K63polyUb-TRAF3:K63polyUb-TANK:TBK1, OPTN
PMID: 23453969, 17047224, 17599067, 27538435, 15210742, 12692549, 23453972, 23453971, 19307177
Leads to: step 9

Step 9. IRF3/IRF7 recruitment to p-TBK1/p-IKK epsilon bound to the activated TLR4
Equation: activated TLR4:TRIF:K63polyUb-TRAF3:K63polyUb-TANK:p-TBK1/p-IKBKE [endosome membrane] + 2 IRF3,IRF7 [cytosol] -> activated TLR4:TRIF:K63polyUb-TRAF3:K63polyUb-TANK:p-TBK1/p-IKBKE:IRF3/IRF7 [endosome membrane]
Inhibited by: PTPN11 [cytosol]
Two members of the interferon regulatory factor (IRF) family IRF-3 and IRF-7 are the major modulators of IFN gene expression. Activation of IRF3 and IRF7, which is mediated by TBK1/IKBKE protein kinases, promotes IFN gene expression and the production of IFN developing an effective antiviral immune response (Hemmi H et al. 2004).
Irf3 deficient mice were found to be more vulnerable to virus infection. Mouse cells defective in IRF3 and IRF7 expression totally fail to induce IFN genes in response to viral infection. It was shown on mice and mouse cells that both IRF3 and IRF7 have non redundant and distinct roles (Sato M et al. 2000). IRF3 is expressed at a basal level in normally growing cells and is a major factor in the early induction phase of IFN-alpha/beta production, while the IRF7 gene expression is induced upon IFNs stimulation and IRF7 is involved in the late induction phase.
TBK1-mediated phosphorylation of the adaptor protein TRIF (TICAM1) leads to IRF3 association with TICAM1 in human HEK293T cells suggesting that TICAM1 (TRIF) recruits IRF3 to the activated TLR3 or TLR4 signaling complex through a phosphorylation-dependent mechanism (Liu S et al. 2015).
SH2-containing protein tyrosine phosphatase 2 (SHP-2) has been shown to inhibit the TRIF-dependent production of proinflammatory cytokines and type I interferon in LPS or poly(I-C)-stimulated mouse peritoneal macrophages. SHP-2 overexpression also inhibited TRIF-induced IFN-luciferase reporter gene expression in human embryonic kidney HEK293 cells. Experiments with truncated SHP-2 or truncated TBK1 mutants revealed that C-terminal domain of SHP-2 associates with N-terminal domain of TBK1 when coexpressed in HEK293 cells. Furthermore, SHP-2 is thought to prevent TBK1-mediated downstream substrate phosphorylation in tyrosine phosphatase activity independent manner by binding to kinase domain of TBK1 [An H et al 2006].
Where:
  activated TLR4:TRIF:K63polyUb-TRAF3:K63polyUb-TANK:p-TBK1/p-IKBKE = any of activated TLR4:TRIF:K63polyUb-TRAF3:K63polyUb-TANK:p-S-TBK1, activated TLR4:TRIF:K63polyUb-TRAF3:K63polyUb-TANK:p-S172-IKBKE
  IRF3,IRF7 = any of IRF3, IRF7
  activated TLR4:TRIF:K63polyUb-TRAF3:K63polyUb-TANK:p-TBK1/p-IKBKE:IRF3/IRF7 = complex of activated TLR4:TRIF:K63polyUb-TRAF3:K63polyUb-TANK:p-TBK1/p-IKBKE, 2 IRF3,IRF7
PMID: 14517278, 14703513, 17157040, 15210742, 11070172, 9566918, 25636800
Leads to: step 10

Step 10. Phosphorylation of IRF-3/IRF7 and their release from the activated TLR complex
Equation: activated TLR4:TRIF:K63polyUb-TRAF3:K63polyUb-TANK:p-TBK1/p-IKBKE:IRF3/IRF7 [endosome membrane] + 6 ATP [cytosol] -> 6 ADP [cytosol] + activated TLR4:TRIF:K63polyUb-TRAF3:K63polyUb-TANK:p-TBK1/p-IKBKE [endosome membrane] + 2 phosphorylated IRF3/IRF7 [cytosol]
Catalyst: activated TLR4:TRIF:K63polyUb-TRAF3:K63polyUb-TANK:p-TBK1/p-IKBKE:IRF3/IRF7 [endosome membrane], protein serine/threonine kinase activity (EC 2.7.11.-)
Human IRF-3 is activated through a two step phosphorylation in the C-terminal domain mediated by TBK1 and/or IKK-i. It requires Ser386 and/or Ser385 (site 1) and a cluster of serine/threonine residues between Ser396 and Ser405 (site 2) [Panne et al 2007]. Phosphorylated residues at site 2 alleviate autoinhibition to allow interaction with CBP (CREB-binding protein) and facilitate phosphorylation at site 1. Phosphorylation at site 1 is required for IRF-3 dimerization.
IRF-3 and IRF-7 transcription factors possess distinct structural characteristics; IRF-7 is phosphorylated on Ser477 and Ser479 residues [Lin R et al 2000]. TRAF6 mediated ubiquitination of IRF7 is also required and essential for IRF7 phosphorylation and activation. The K-63 linked ubiquitination occurs on the last three C-terminal lysine sites (positions 444, 446, and 452) of human IRF7 independently of its C-terminal functional phosphorylation sites.[Ning et al 2008].
Where:
  phosphorylated IRF3/IRF7 = any of p-T,4S-IRF3, p-S477,479-IRF7
  p-T,4S-IRF3: with O-phospho-L-serine at 396, O-phospho-L-serine at 398, O-phospho-L-serine at 402, O-phospho-L-serine at 405, O-phospho-L-threonine at 404
  p-S477,479-IRF7: with O-phospho-L-serine at 477, O-phospho-L-serine at 479
PMID: 18710948, 17526488, 14703513, 10893229, 12692549
Leads to: step 11

Step 11. Dimerization of phosphorylated IRF3/IRF7
Equation: 2 phosphorylated IRF3/IRF7 -> phosphorylated IRF3 and/or IRF7 dimer
Compartment: cytosol
Phosphorylation results in IRF-3 dimerization and removal of an autoinhibitory structure to allow interaction with the coactivators CBP/p300.
Where:
  phosphorylated IRF3 and/or IRF7 dimer = any of p-2S-IRF7:p-2S-IRF7, IRF3:IRF3 phosphorylated
  p-2S-IRF7:p-2S-IRF7 = complex of 2 p-S477,479-IRF7
  IRF3:IRF3 phosphorylated = complex of 2 p-T,4S-IRF3
PMID: 14555995, 12692549
Follows, from another pathway: Phosphorylation and release of IRF3/IRF7 (in TRAF3-dependent IRF activation pathway)
Leads to: step 12

Step 12. Dimerized phospho-IRF3/IRF7 is transported to the nucleus
Equation: phosphorylated IRF3 and/or IRF7 dimer [cytosol] -> phosphorylated IRF3 and/or IRF7 dimer [nucleoplasm]
IRF3-P:IRF3-P' is translocated from cytosol to nucleoplasm.
PMID: 12692549

Participating genes (sub-pathways included) (18): CD14, IKBKE, IRF3, IRF7, LY96, OPTN, PTPN11, RPS27A, SARM1, TANK, TBK1, TICAM1, TICAM2, TLR4, TRAF3, UBA52, UBB, UBC